Arf1: innate immunity interactions
Curated in InnateDB. Organism: Mus musculus.

- Arf1 physically associates with PLA2G6 (physical association; PLA2G6 DNA). anti bait coimmunoprecipitation, epithelial cell, cervical cancer cell line, PMID 20881058